Organism: Homo sapiens

Receptors in cell-cell communication lists:
1. SLC43A1 (Large neutral amino acids transporter small subunit 3): listed by MEBOCOST; metabolite transporter
2. SLC43A2 (Large neutral amino acids transporter small subunit 4): listed by MEBOCOST; metabolite transporter
3. SLC7A5 (Large neutral amino acids transporter small subunit 1): listed by MEBOCOST; metabolite transporter; PMID 32377929

Ligand: L-Methionine